Curated chemical-gene interactions, Comparative Toxicogenomics Database (part 4 of 7)
Organism: Homo sapiens

- [the compound co-treated with Ozone] results in increased oxidation of KPNB1 mRNA (PMID 32699268)
- [the compound co-treated with Ozone] results in decreased expression of KRI1 mRNA (PMID 32699268)
- [the compound co-treated with Ozone] results in increased expression of KRIT1 mRNA (PMID 32699268)
- [the compound co-treated with Ozone] affects the expression of KRT18 mRNA (PMID 32699268)
- [the compound co-treated with Ozone] results in increased oxidation of KRT5 mRNA (PMID 32699268)
- [the compound co-treated with Ozone] results in increased oxidation of KRT7 mRNA (PMID 32699268)
- [the compound co-treated with Ozone] results in decreased expression of KTN1 mRNA (PMID 32699268)
- [the compound co-treated with Ozone] results in increased oxidation of KXD1 mRNA (PMID 32699268)
- [the compound co-treated with Ozone] results in increased oxidation of LAD1 mRNA (PMID 32699268)
- [the compound co-treated with Ozone] results in decreased expression of and results in increased oxidation of LAMA3 mRNA (PMID 32699268)
- [the compound co-treated with Ozone] results in decreased expression of LAMB1 mRNA (PMID 32699268)
- [the compound co-treated with Ozone] results in increased oxidation of LAMB3 mRNA (PMID 32699268)
- [the compound co-treated with Ozone] results in increased expression of LARP4 mRNA (PMID 32699268)
- [the compound co-treated with Ozone] results in decreased expression of LAT2 mRNA (PMID 32699268)
- [the compound co-treated with Ozone] results in increased expression of LBR mRNA (PMID 32699268)
- [the compound co-treated with Ozone] results in increased oxidation of LCMT1 mRNA (PMID 32699268)
- [the compound co-treated with Ozone] results in decreased expression of LDLR mRNA (PMID 32699268)
- [the compound co-treated with Ozone] results in increased expression of LENG8 mRNA (PMID 32699268)
- [the compound co-treated with Ozone] results in increased expression of and results in increased oxidation of LEPR mRNA (PMID 32699268)
- [the compound co-treated with Ozone] results in increased expression of LEPROTL1 mRNA (PMID 32699268)
- [the compound co-treated with Ozone] affects the expression of LETMD1 mRNA (PMID 32699268)
- [the compound co-treated with Ozone] results in increased oxidation of LGALS3BP mRNA (PMID 32699268)
- [the compound co-treated with Ozone] results in decreased expression of LGALS8 mRNA (PMID 32699268)
- [the compound co-treated with Ozone] results in increased oxidation of LGALSL mRNA (PMID 32699268)
- [the compound co-treated with Ozone] results in increased oxidation of LGMN mRNA (PMID 32699268)
- [the compound co-treated with Ozone] results in increased oxidation of LGR4 mRNA (PMID 32699268)
- [the compound co-treated with Ozone] results in decreased expression of LIF mRNA (PMID 32699268)
- [the compound co-treated with Ozone] results in decreased expression of LIFR mRNA (PMID 32699268)
- [the compound co-treated with Ozone] results in increased oxidation of LIG1 mRNA (PMID 32699268)
- [the compound co-treated with Ozone] results in decreased expression of LIG4 mRNA (PMID 32699268)
- [the compound co-treated with Ozone] results in increased oxidation of LIMA1 mRNA (PMID 32699268)
- [the compound co-treated with Ozone] results in increased oxidation of LIMCH1 mRNA (PMID 32699268)
- [the compound co-treated with Ozone] results in increased expression of LIN54 mRNA (PMID 32699268)
- [the compound co-treated with Ozone] results in decreased expression of LINC00472 mRNA (PMID 32699268)
- [the compound co-treated with Ozone] results in increased expression of LINC01278 mRNA (PMID 32699268)
- [the compound co-treated with Ozone] results in increased expression of LINC-PINT mRNA (PMID 32699268)
- [the compound co-treated with Ozone] results in increased oxidation of LMAN2L mRNA (PMID 32699268)
- [the compound co-treated with Ozone] results in decreased expression of and results in increased oxidation of LMNA mRNA (PMID 32699268)
- [the compound co-treated with Ozone] results in increased oxidation of LMNB1 mRNA (PMID 32699268)
- [the compound co-treated with Ozone] results in increased oxidation of LMO7 mRNA (PMID 32699268)
- [the compound co-treated with Ozone] results in decreased expression of LNPEP mRNA (PMID 32699268)
- [the compound co-treated with Ozone] results in increased oxidation of LPCAT1 mRNA (PMID 32699268)
- [the compound co-treated with Ozone] affects the expression of and affects the oxidation of LRBA mRNA (PMID 32699268)
- [the compound co-treated with Ozone] results in increased expression of LRPPRC mRNA (PMID 32699268)
- [the compound co-treated with Ozone] results in increased oxidation of LRRC41 mRNA (PMID 32699268)
- [the compound co-treated with Ozone] results in decreased expression of LRRC58 mRNA (PMID 32699268)
- [the compound co-treated with Ozone] results in decreased expression of LRRC8B mRNA (PMID 32699268)
- [the compound co-treated with Ozone] results in decreased expression of LRRFIP1 mRNA (PMID 32699268)
- [the compound co-treated with Ozone] results in increased expression of LRTOMT mRNA (PMID 32699268)
- [the compound co-treated with Ozone] results in increased oxidation of LSG1 mRNA (PMID 32699268)
- [the compound co-treated with Ozone] results in increased oxidation of LSM1 mRNA (PMID 32699268)
- [the compound co-treated with Ozone] results in increased oxidation of LSM12 mRNA (PMID 32699268)
- [the compound co-treated with Ozone] results in increased oxidation of LTA4H mRNA (PMID 32699268)
- [the compound co-treated with Ozone] results in increased oxidation of LUC7L mRNA (PMID 32699268)
- [the compound co-treated with Ozone] results in decreased expression of LUC7L3 mRNA (PMID 32699268)
- [the compound co-treated with Ozone] results in decreased expression of LYPLA1 mRNA (PMID 32699268)
- [the compound co-treated with Ozone] results in decreased expression of and results in increased oxidation of MACF1 mRNA (PMID 32699268)
- [the compound co-treated with Ozone] results in increased oxidation of MAD1L1 mRNA (PMID 32699268)
- [the compound co-treated with Ozone] results in increased oxidation of MADD mRNA (PMID 32699268)
- [the compound co-treated with Ozone] results in increased oxidation of MAF1 mRNA (PMID 32699268)
- [the compound co-treated with Ozone] results in decreased expression of MAFG mRNA (PMID 32699268)
- [the compound co-treated with Ozone] results in increased oxidation of MAFK mRNA (PMID 32699268)
- [the compound co-treated with Ozone] results in increased oxidation of MAIP1 mRNA (PMID 32699268)
- [the compound co-treated with Ozone] results in increased oxidation of MALT1 mRNA (PMID 32699268)
- [the compound co-treated with Ozone] results in increased oxidation of MAN1A2 mRNA (PMID 32699268)
- [the compound co-treated with Ozone] results in increased oxidation of MAN2C1 mRNA (PMID 32699268)
- [the compound co-treated with Ozone] results in increased oxidation of MAP2K1 mRNA (PMID 32699268)
- [the compound co-treated with Ozone] results in decreased expression of and results in increased oxidation of MAP3K11 mRNA (PMID 32699268)
- [the compound co-treated with Ozone] results in increased expression of MAP3K20 mRNA (PMID 32699268)
- [the compound co-treated with Ozone] results in decreased expression of MAP3K7CL mRNA (PMID 32699268)
- [the compound co-treated with Ozone] results in increased expression of MAP4K4 mRNA (PMID 32699268)
- [the compound co-treated with Ozone] results in increased oxidation of MAP7 mRNA (PMID 32699268)
- [the compound co-treated with Ozone] results in decreased expression of MAPK11 mRNA (PMID 32699268)
- [the compound co-treated with Ozone] results in decreased expression of MAPKAPK3 mRNA (PMID 32699268)
- [the compound co-treated with Ozone] results in increased oxidation of MARK3 mRNA (PMID 32699268)
- [the compound co-treated with Ozone] results in increased oxidation of MAT2B mRNA (PMID 32699268)
- [the compound co-treated with Ozone] results in increased oxidation of MATR3 mRNA (PMID 32699268)
- [the compound co-treated with Ozone] results in increased expression of and results in increased oxidation of MBD1 mRNA (PMID 32699268)
- [the compound co-treated with Ozone] results in increased expression of MBD2 mRNA (PMID 32699268)
- [the compound co-treated with Ozone] results in decreased expression of and results in increased oxidation of MBNL1 mRNA (PMID 32699268)
- [the compound co-treated with Ozone] results in increased oxidation of MBP mRNA (PMID 32699268)
- [the compound co-treated with Ozone] results in decreased expression of and results in increased oxidation of MCFD2 mRNA (PMID 32699268)
- [the compound co-treated with Ozone] results in increased oxidation of MCM2 mRNA (PMID 32699268)
- [the compound co-treated with Ozone] results in increased oxidation of MCM5 mRNA (PMID 32699268)
- [the compound co-treated with Ozone] results in increased oxidation of MCM6 mRNA (PMID 32699268)
- [the compound co-treated with Ozone] results in increased oxidation of MCU mRNA (PMID 32699268)
- [the compound co-treated with Ozone] affects the expression of MDM4 mRNA (PMID 32699268)
- [the compound co-treated with Ozone] results in decreased expression of and results in increased oxidation of MDN1 mRNA (PMID 32699268)
- [the compound co-treated with Ozone] results in increased expression of ME2 mRNA (PMID 32699268)
- [the compound co-treated with Ozone] results in increased oxidation of MEA1 mRNA (PMID 32699268)
- [the compound co-treated with Ozone] results in decreased expression of and results in increased oxidation of MECP2 mRNA (PMID 32699268)
- [the compound co-treated with Ozone] results in increased expression of MECR mRNA (PMID 32699268)
- [the compound co-treated with Ozone] results in increased oxidation of MED22 mRNA (PMID 32699268)
- [the compound co-treated with Ozone] results in increased expression of MED23 mRNA (PMID 32699268)
- [the compound co-treated with Ozone] results in increased oxidation of MED29 mRNA (PMID 32699268)
- [the compound co-treated with Ozone] results in decreased expression of MEF2A mRNA (PMID 32699268)
- [the compound co-treated with Ozone] results in increased oxidation of MEGF8 mRNA (PMID 32699268)
- [the compound co-treated with Ozone] results in increased oxidation of MEST mRNA (PMID 32699268)
- [the compound co-treated with Ozone] results in increased oxidation of METTL17 mRNA (PMID 32699268)
- [the compound co-treated with Ozone] results in decreased expression of METTL18 mRNA (PMID 32699268)
- [the compound co-treated with Ozone] results in increased expression of METTL8 mRNA (PMID 32699268)
- [the compound co-treated with Ozone] results in increased oxidation of MFN1 mRNA (PMID 32699268)
- [the compound co-treated with Ozone] results in increased expression of MFSD8 mRNA (PMID 32699268)
- [the compound co-treated with Ozone] results in increased oxidation of MGAT1 mRNA (PMID 32699268)
- [the compound co-treated with Ozone] results in decreased expression of MIA3 mRNA (PMID 32699268)
- [the compound co-treated with Ozone] results in increased expression of and results in increased oxidation of MIB2 mRNA (PMID 32699268)
- [the compound co-treated with Ozone] results in increased oxidation of MICU1 mRNA (PMID 32699268)
- [the compound co-treated with Ozone] results in increased oxidation of MIEF1 mRNA (PMID 32699268)
- [the compound co-treated with Ozone] affects the expression of MIER3 mRNA (PMID 32699268)
- [the compound co-treated with Ozone] results in increased expression of MIF4GD mRNA (PMID 32699268)
- [the compound co-treated with Ozone] results in decreased expression of MIGA1 mRNA (PMID 32699268)
- [the compound co-treated with Ozone] results in increased oxidation of MIIP mRNA (PMID 32699268)
- [the compound co-treated with Ozone] results in decreased expression of MIR100HG mRNA (PMID 32699268)
- [the compound co-treated with Ozone] results in decreased expression of MIR17HG mRNA (PMID 32699268)
- [the compound co-treated with Ozone] results in increased expression of MIR205HG mRNA (PMID 32699268)
- [the compound co-treated with Ozone] results in decreased expression of MIR22HG mRNA (PMID 32699268)
- [the compound co-treated with Ozone] results in increased expression of MIRLET7A1HG mRNA (PMID 32699268)
- [the compound co-treated with Ozone] affects the expression of MITF mRNA (PMID 32699268)
- [the compound co-treated with Ozone] results in increased oxidation of MKI67 mRNA (PMID 32699268)
- [the compound co-treated with Ozone] results in decreased expression of MKLN1 mRNA (PMID 32699268)
- [the compound co-treated with Ozone] results in increased oxidation of MKS1 mRNA (PMID 32699268)
- [the compound co-treated with Ozone] affects the expression of and affects the oxidation of MLH1 mRNA (PMID 32699268)
- [the compound co-treated with Ozone] results in increased expression of and results in increased oxidation of MME mRNA (PMID 32699268)
- [the compound co-treated with Ozone] results in increased oxidation of MOB1A mRNA (PMID 32699268)
- [the compound co-treated with Ozone] results in decreased expression of and results in increased oxidation of MOB3C mRNA (PMID 32699268)
- [the compound co-treated with Ozone] results in increased expression of MOCS1 mRNA (PMID 32699268)
- [the compound co-treated with Ozone] results in increased expression of and results in increased oxidation of MOGS mRNA (PMID 32699268)
- [the compound co-treated with Ozone] results in decreased expression of and results in increased oxidation of MON2 mRNA (PMID 32699268)
- [the compound co-treated with Ozone] results in increased oxidation of MORC3 mRNA (PMID 32699268)
- [the compound co-treated with Ozone] results in increased expression of MORN2 mRNA (PMID 32699268)
- [the compound co-treated with Ozone] results in increased expression of MOV10 mRNA (PMID 32699268)
- [the compound co-treated with Ozone] results in increased expression of MPDZ mRNA (PMID 32699268)
- [the compound co-treated with Ozone] results in increased oxidation of MPP1 mRNA (PMID 32699268)
- [the compound co-treated with Ozone] results in increased expression of MPP2 mRNA (PMID 32699268)
- [the compound co-treated with Ozone] results in increased oxidation of MPRIP mRNA (PMID 32699268)
- [the compound co-treated with Ozone] results in decreased expression of MPST mRNA (PMID 32699268)
- [the compound co-treated with Ozone] results in increased expression of and results in increased oxidation of MRC2 mRNA (PMID 32699268)
- [the compound co-treated with Ozone] results in increased oxidation of MRFAP1 mRNA (PMID 32699268)
- [the compound co-treated with Ozone] results in increased expression of MROH1 mRNA (PMID 32699268)
- [the compound co-treated with Ozone] results in increased oxidation of MRPL3 mRNA (PMID 32699268)
- [the compound co-treated with Ozone] results in increased oxidation of MRPL38 mRNA (PMID 32699268)
- [the compound co-treated with Ozone] results in increased oxidation of MRPL4 mRNA (PMID 32699268)
- [the compound co-treated with Ozone] results in decreased expression of MRPL42 mRNA (PMID 32699268)
- [the compound co-treated with Ozone] results in increased oxidation of MRPL58 mRNA (PMID 32699268)
- [the compound co-treated with Ozone] results in increased expression of MRPS16 mRNA (PMID 32699268)
- [the compound co-treated with Ozone] results in increased oxidation of MRPS27 mRNA (PMID 32699268)
- [the compound co-treated with Ozone] results in increased oxidation of MRPS6 mRNA (PMID 32699268)
- [the compound co-treated with Ozone] results in increased oxidation of MRPS7 mRNA (PMID 32699268)
- [the compound co-treated with Ozone] results in increased expression of MRRF mRNA (PMID 32699268)
- [the compound co-treated with Ozone] results in increased oxidation of MSI2 mRNA (PMID 32699268)
- [the compound co-treated with Ozone] results in decreased expression of MSL3 mRNA (PMID 32699268)
- [the compound co-treated with Ozone] results in increased expression of MTA1 mRNA (PMID 32699268)
- [the compound co-treated with Ozone] results in decreased expression of MTAP mRNA (PMID 32699268)
- [the compound co-treated with Ozone] results in increased oxidation of MTCH2 mRNA (PMID 32699268)
- [the compound co-treated with Ozone] results in increased oxidation of MTERF4 mRNA (PMID 32699268)
- [the compound co-treated with Ozone] results in increased oxidation of MTFR1 mRNA (PMID 32699268)
- [the compound co-treated with Ozone] results in increased oxidation of MTIF2 mRNA (PMID 32699268)
- [the compound co-treated with Ozone] results in increased oxidation of MTMR14 mRNA (PMID 32699268)
- [the compound co-treated with Ozone] results in increased oxidation of MTMR4 mRNA (PMID 32699268)
- [the compound co-treated with Ozone] results in decreased expression of MTSS1 mRNA (PMID 32699268)
- [the compound co-treated with Ozone] results in increased oxidation of MTSS2 mRNA (PMID 32699268)
- [the compound co-treated with Ozone] results in increased expression of MTUS1 mRNA (PMID 32699268)
- [the compound co-treated with Ozone] results in increased oxidation of MUS81 mRNA (PMID 32699268)
- [the compound co-treated with Ozone] results in increased oxidation of MUTYH mRNA (PMID 32699268)
- [the compound co-treated with Ozone] results in increased oxidation of MX1 mRNA (PMID 32699268)
- [the compound co-treated with Ozone] results in decreased expression of MXD1 mRNA (PMID 32699268)
- [the compound co-treated with Ozone] results in increased expression of MXD3 mRNA (PMID 32699268)
- [the compound co-treated with Ozone] results in decreased expression of MXI1 mRNA (PMID 32699268)
- [the compound co-treated with Ozone] results in increased oxidation of MYBBP1A mRNA (PMID 32699268)
- [the compound co-treated with Ozone] results in decreased expression of and results in increased oxidation of MYC mRNA (PMID 32699268)
- [the compound co-treated with Ozone] results in increased expression of MYCBP mRNA (PMID 32699268)
- [the compound co-treated with Ozone] results in increased expression of MYL6 mRNA (PMID 32699268)
- [the compound co-treated with Ozone] results in increased oxidation of MYLK mRNA (PMID 32699268)
- [the compound co-treated with Ozone] results in increased oxidation of MYO10 mRNA (PMID 32699268)
- [the compound co-treated with Ozone] results in increased expression of MYO1C mRNA (PMID 32699268)
- [the compound co-treated with Ozone] results in decreased expression of MYO9B mRNA (PMID 32699268)
- [the compound co-treated with Ozone] results in increased oxidation of NAA10 mRNA (PMID 32699268)
- [the compound co-treated with Ozone] results in increased expression of NAA38 mRNA (PMID 32699268)
- [the compound co-treated with Ozone] results in increased expression of NAA50 mRNA (PMID 32699268)
- [the compound co-treated with Ozone] results in decreased expression of NABP1 mRNA (PMID 32699268)
- [the compound co-treated with Ozone] results in increased expression of NACA mRNA (PMID 32699268)
- [the compound co-treated with Ozone] results in decreased expression of NACC2 mRNA (PMID 32699268)
- [the compound co-treated with Ozone] results in decreased expression of NADK2 mRNA (PMID 32699268)
- [the compound co-treated with Ozone] results in increased expression of NARS1 mRNA (PMID 32699268)
- [the compound co-treated with Ozone] results in increased oxidation of NASP mRNA (PMID 32699268)
- [the compound co-treated with Ozone] results in increased expression of NAT1 mRNA (PMID 32699268)
- [the compound co-treated with Ozone] results in increased oxidation of NBN mRNA (PMID 32699268)
- [the compound co-treated with Ozone] results in increased expression of and results in increased oxidation of NBPF26 mRNA (PMID 32699268)
- [the compound co-treated with Ozone] results in increased oxidation of NCAPD2 mRNA (PMID 32699268)
- [the compound co-treated with Ozone] results in decreased expression of NCL mRNA (PMID 32699268)
- [the compound co-treated with Ozone] results in decreased expression of NCOA2 mRNA (PMID 32699268)
- [the compound co-treated with Ozone] results in decreased expression of NCOR1 mRNA (PMID 32699268)
- [the compound co-treated with Ozone] results in decreased expression of and results in increased oxidation of NCOR2 mRNA (PMID 32699268)
- [the compound co-treated with Ozone] results in increased expression of NDE1 mRNA (PMID 32699268)
- [the compound co-treated with Ozone] results in increased oxidation of NDRG1 mRNA (PMID 32699268)
- [the compound co-treated with Ozone] results in increased expression of NDUFAF8 mRNA (PMID 32699268)
- [the compound co-treated with Ozone] results in increased expression of NDUFC1 mRNA (PMID 32699268)
- [the compound co-treated with Ozone] results in increased expression of and results in increased oxidation of NDUFS1 mRNA (PMID 32699268)
- [the compound co-treated with Ozone] results in increased expression of and results in increased oxidation of NEAT1 mRNA (PMID 32699268)
- [the compound co-treated with Ozone] results in decreased expression of NEDD1 mRNA (PMID 32699268)
- [the compound co-treated with Ozone] results in decreased expression of NEDD4 mRNA (PMID 32699268)
- [the compound co-treated with Ozone] results in decreased expression of NEK6 mRNA (PMID 32699268)
- [the compound co-treated with Ozone] results in increased oxidation of NELFA mRNA (PMID 32699268)
- [the compound co-treated with Ozone] results in increased oxidation of NELFE mRNA (PMID 32699268)
- [the compound co-treated with Ozone] results in increased expression of and results in increased oxidation of NEURL4 mRNA (PMID 32699268)
- [the compound co-treated with Ozone] results in decreased expression of NF2 mRNA (PMID 32699268)
- [the compound co-treated with Ozone] results in decreased expression of NFAT5 mRNA (PMID 32699268)
- [the compound co-treated with Ozone] results in decreased expression of NFATC3 mRNA (PMID 32699268)
- [the compound co-treated with Ozone] results in increased oxidation of NFE2L2 mRNA (PMID 32699268)
- [the compound co-treated with Ozone] results in decreased expression of NFIC mRNA (PMID 32699268)
- [the compound co-treated with Ozone] results in increased oxidation of NFKBIB mRNA (PMID 32699268)
- [the compound co-treated with Ozone] results in increased oxidation of NFKBIL1 mRNA (PMID 32699268)
- [the compound co-treated with Ozone] results in decreased expression of NFKBIZ mRNA (PMID 32699268)
- [the compound co-treated with Ozone] results in increased oxidation of NGFR mRNA (PMID 32699268)
- [the compound co-treated with Ozone] results in increased oxidation of NHERF1 mRNA (PMID 32699268)
- [the compound co-treated with Ozone] results in decreased expression of and results in increased oxidation of NIN mRNA (PMID 32699268)
- [the compound co-treated with Ozone] results in increased oxidation of NIPA2 mRNA (PMID 32699268)
- [the compound co-treated with Ozone] results in increased oxidation of NIPBL-DT mRNA (PMID 32699268)
- [the compound co-treated with Ozone] results in increased expression of NIT1 mRNA (PMID 32699268)
- [the compound co-treated with Ozone] results in decreased expression of NKRF mRNA (PMID 32699268)
- [the compound co-treated with Ozone] results in increased oxidation of NLN mRNA (PMID 32699268)
- [the compound co-treated with Ozone] results in increased oxidation of NLRC5 mRNA (PMID 32699268)
- [the compound co-treated with Ozone] results in decreased expression of NLRP1 mRNA (PMID 32699268)
- [the compound co-treated with Ozone] results in decreased expression of and results in increased oxidation of NLRP2 mRNA (PMID 32699268)
- [the compound co-treated with Ozone] results in decreased expression of NOC3L mRNA (PMID 32699268)
- [the compound co-treated with Ozone] results in increased oxidation of NOL10 mRNA (PMID 32699268)
- [the compound co-treated with Ozone] results in increased oxidation of NOL6 mRNA (PMID 32699268)
- [the compound co-treated with Ozone] results in decreased expression of NOL8 mRNA (PMID 32699268)
- [the compound co-treated with Ozone] results in increased oxidation of NOLC1 mRNA (PMID 32699268)
- [the compound co-treated with Ozone] results in increased oxidation of NONO mRNA (PMID 32699268)
- [the compound co-treated with Ozone] results in increased oxidation of NOP14 mRNA (PMID 32699268)
- [the compound co-treated with Ozone] results in increased oxidation of NOP2 mRNA (PMID 32699268)
- [the compound co-treated with Ozone] results in increased oxidation of NOP56 mRNA (PMID 32699268)
- [the compound co-treated with Ozone] results in decreased expression of NORAD mRNA (PMID 32699268)
- [the compound co-treated with Ozone] results in decreased expression of NOTCH2 mRNA (PMID 32699268)
- [the compound co-treated with Ozone] results in increased expression of NOTCH2NLC mRNA (PMID 32699268)
- [the compound co-treated with Ozone] results in increased oxidation of NPAT mRNA (PMID 32699268)
- [the compound co-treated with Ozone] results in increased oxidation of NPC2 mRNA (PMID 32699268)
- [the compound co-treated with Ozone] results in increased oxidation of NPHP3 mRNA (PMID 32699268)
- [the compound co-treated with Ozone] results in decreased expression of NPIPB5 mRNA (PMID 32699268)
- [the compound co-treated with Ozone] results in increased expression of and results in increased oxidation of NPLOC4 mRNA (PMID 32699268)
- [the compound co-treated with Ozone] results in increased oxidation of NPM3 mRNA (PMID 32699268)
- [the compound co-treated with Ozone] results in decreased expression of NPRL3 mRNA (PMID 32699268)
- [the compound co-treated with Ozone] results in increased oxidation of NR3C1 mRNA (PMID 32699268)
- [the compound co-treated with Ozone] results in increased oxidation of NRDC mRNA (PMID 32699268)
- [the compound co-treated with Ozone] results in increased expression of NRSN2 mRNA (PMID 32699268)
- [the compound co-treated with Ozone] results in decreased expression of NSD1 mRNA (PMID 32699268)
- [the compound co-treated with Ozone] results in decreased expression of and results in increased oxidation of NSD2 mRNA (PMID 32699268)
- [the compound co-treated with Ozone] results in increased expression of NT5C2 mRNA (PMID 32699268)
- [the compound co-treated with Ozone] results in decreased expression of NT5C3A mRNA (PMID 32699268)
- [the compound co-treated with Ozone] results in increased expression of NT5C3B mRNA (PMID 32699268)
- [the compound co-treated with Ozone] results in decreased expression of NT5DC3 mRNA (PMID 32699268)
- [the compound co-treated with Ozone] results in increased oxidation of NTHL1 mRNA (PMID 32699268)
- [the compound co-treated with Ozone] results in decreased expression of NUB1 mRNA (PMID 32699268)
- [the compound co-treated with Ozone] results in increased oxidation of NUBP2 mRNA (PMID 32699268)
- [the compound co-treated with Ozone] results in increased oxidation of NUBPL mRNA (PMID 32699268)
- [the compound co-treated with Ozone] results in increased oxidation of NUCB1 mRNA (PMID 32699268)
- [the compound co-treated with Ozone] results in increased oxidation of NUCB2 mRNA (PMID 32699268)
- [the compound co-treated with Ozone] results in increased oxidation of NUDT16L1 mRNA (PMID 32699268)
- [the compound co-treated with Ozone] results in decreased expression of and results in increased oxidation of NUMB mRNA (PMID 32699268)
- [the compound co-treated with Ozone] results in increased oxidation of NUP160 mRNA (PMID 32699268)
- [the compound co-treated with Ozone] results in increased expression of NUP214 mRNA (PMID 32699268)
- [the compound co-treated with Ozone] results in increased oxidation of NUP50 mRNA (PMID 32699268)
- [the compound co-treated with Ozone] results in increased expression of and results in increased oxidation of NUP85 mRNA (PMID 32699268)
- [the compound co-treated with Ozone] results in increased oxidation of NUP93 mRNA (PMID 32699268)
- [the compound co-treated with Ozone] results in increased expression of and results in increased oxidation of NUSAP1 mRNA (PMID 32699268)
- [the compound co-treated with Ozone] results in decreased expression of NXF1 mRNA (PMID 32699268)
- [the compound co-treated with Ozone] results in increased oxidation of NXPE3 mRNA (PMID 32699268)
- [the compound co-treated with Ozone] results in increased expression of OCIAD1 mRNA (PMID 32699268)
- [the compound co-treated with Ozone] results in increased expression of OCIAD2 mRNA (PMID 32699268)
- [the compound co-treated with Ozone] results in decreased expression of and results in increased oxidation of ODF2 mRNA (PMID 32699268)
- [the compound co-treated with Ozone] results in increased oxidation of ODR4 mRNA (PMID 32699268)
- [the compound co-treated with Ozone] results in decreased expression of OGFR mRNA (PMID 32699268)
- [the compound co-treated with Ozone] results in decreased expression of OGFRL1 mRNA (PMID 32699268)

Compound: Volatile Organic Compounds (MeSH D055549)
